Pathway figure: Correlation of PM2.5 Exposure with Acute Attack and Steroid Sensitivity in Asthma
Paper: The Correlation of PM2.5 Exposure with Acute Attack and Steroid Sensitivity in Asthma. Jingjing Luo, et al. Biomed Res Int. 2022;2022:2756147. PMC9410784, F2
Candidate Homo sapiens genes, from OCR of the figure and alias matching: SRF, ATF2, TNF
Candidate Mus musculus genes, from OCR of the figure and alias matching: Srf, Atf2, Tnf

Caption: Modeling the mechanism by which PM2.5 exposure caused MAPK pathway activation and GCs resistance. PM2.5 mediates abnormal activation of downstream signaling pathways, including NF-κB, MAPK, and PI3K pathways, leading to inflammatory damage, decreased cell viability, increased cell death, and GC treatment resistance, resulting in increased severity of asthma.
